Equation: precorrin-3A + NADH + O2 + 2 H(+) = precorrin-3B + NAD(+) + H2O
Left side:
- precorrin-3A [precorrin-3A(7−)]: CHEBI:58561; formula C43H43N4O16, charge -7; SMILES C/C1=C2/[NH2+]/C(=C\C3=N/C(=C\c4[nH]c(c(CCC(=O)[O-])c4CC(=O)[O-])Cc4[nH]c1c(CC(=O)[O-])c4CCC(=O)[O-])[C@@H](CCC(=O)[O-])[C@]3(C)CC(=O)[O-])[C@@H](CCC(=O)[O-])[C@]2(C)CC(=O)[O-]
- NADH [NADH(2−)]: CHEBI:57945; formula C21H27N7O14P2, charge -2; SMILES NC(=O)C1=CN([C@@H]2O[C@H](COP(=O)([O-])OP(=O)([O-])OC[C@H]3O[C@@H](n4cnc5c(N)ncnc54)[C@H](O)[C@@H]3O)[C@@H](O)[C@H]2O)C=CC1
- O2 [dioxygen]: CHEBI:15379; formula O2, charge 0; SMILES O=O
- 2 x H(+) [hydron]: CHEBI:15378; formula H, charge 1; SMILES [H+]
Right side:
- precorrin-3B [precorrin-3B(6−)]: CHEBI:77870; formula C43H44N4O17, charge -6; SMILES C[C@]1(O)c2[nH]c(c(CCC(=O)[O-])c2CC(=O)[O-])Cc2[nH]c(c(CC(=O)[O-])c2CCC(=O)[O-])/C=C2\[NH+]=C(/C=C3\N[C@]14OC(=O)C[C@@]4(C)[C@@H]3CCC(=O)[O-])[C@@](C)(CC(=O)[O-])[C@@H]2CCC(=O)[O-]
- NAD(+) [NAD(1−)]: CHEBI:57540; formula C21H26N7O14P2, charge -1; SMILES NC(=O)c1ccc[n+]([C@@H]2O[C@H](COP(=O)([O-])OP(=O)([O-])OC[C@H]3O[C@@H](n4cnc5c(N)ncnc54)[C@H](O)[C@@H]3O)[C@@H](O)[C@H]2O)c1
- H2O [water]: CHEBI:15377; formula H2O, charge 0; SMILES O
Reaction SMILES (left to right): C/C1=C2/[NH2+]/C(=C\C3=N/C(=C\C4=C(CC(=O)[O-])C(CCC(=O)[O-])=C(CC5=C(CCC(=O)[O-])C(CC(=O)[O-])=C1N5)N4)[C@@H](CCC(=O)[O-])[C@]3(C)CC(=O)[O-])[C@@H](CCC(=O)[O-])[C@]2(C)CC(=O)[O-].NC(=O)C1=CN([C@@H]2O[C@H](COP(=O)([O-])OP(=O)([O-])OC[C@H]3O[C@@H](N4C=NC5=C4N=CN=C5N)[C@H](O)[C@@H]3O)[C@@H](O)[C@H]2O)C=CC1.O=O.[H+].[H+]>>C[C@]1(O)C2=C(CC(=O)[O-])C(CCC(=O)[O-])=C(CC3=C(CCC(=O)[O-])C(CC(=O)[O-])=C(/C=C4\[NH+]=C(/C=C5\N[C@]16OC(=O)C[C@@]6(C)[C@@H]5CCC(=O)[O-])[C@@](C)(CC(=O)[O-])[C@@H]4CCC(=O)[O-])N3)N2.NC(=O)C1=CC=C[N+]([C@@H]2O[C@H](COP(=O)([O-])OP(=O)([O-])OC[C@H]3O[C@@H](N4C=NC5=C4N=CN=C5N)[C@H](O)[C@@H]3O)[C@@H](O)[C@H]2O)=C1.[H]O[H]
Status: approved, chemically balanced.

Enzymes curated in Swiss-Prot (1 proteins, 1 organisms):
- Sinorhizobium sp: cobG (P21637)

Literature: PMID:12195810, PMID:8226690, PMID:8405386

Enzyme classification: EC 1.14.13.83, precorrin-3B synthase
Gene Ontology function: GO:0043818 precorrin-3B synthase activity
Cross-references: MetaCyc R321-RXN; KEGG R05217
Rhea entry RHEA:17293.
